MNXR150811: reaction in the MetaNetX namespace

Reaction: 20,21-diprenylterpendole I (MNXM1100320) + 3 H(+) (MNXM1) + 3 O2 (MNXM735438) + 3 NADPH (MNXM738702) = lolitriol (MNXM1100329) + 3 NADP(+) (MNXM5) + 4 H2O (WATER)
Mass and charge balanced.
Compounds:
- 20,21-diprenylterpendole I (MNXM1100320; chebi:181372), C37H51NO5, charge 0, SMILES CC(C)=CCC1=C(CC=C(C)C)C2=C(C=C1)NC1=C2C[C@@H]2CC[C@@]3(O)[C@@]45O[C@@H]4[C@H](O)[C@@H](C(C)(C)O)O[C@H]5CC[C@]3(C)[C@@]12C
- H(+) (MNXM1; mnx:PROTON), H, charge 1, SMILES [H+]
- O2 (MNXM735438; chebi:15379), O2, charge 0, SMILES O=O
- NADPH (MNXM738702; chebi:57783), C21H26N7O17P3, charge -4, SMILES NC(=O)C1=CN([C@@H]2O[C@H](COP(=O)([O-])OP(=O)([O-])OC[C@H]3O[C@@H](N4C=NC5=C4N=CN=C5N)[C@H](OP(=O)([O-])[O-])[C@@H]3O)[C@@H](O)[C@H]2O)C=CC1
- lolitriol (MNXM1100329; chebi:182758), C37H49NO7, charge 0, SMILES CC(C)(O)[C@H]1O[C@H]2CC[C@@]3(C)[C@@](O)(CC[C@H]4CC5=C(NC6=C5C5=C(C=C6)C(=O)[C@@H]6[C@@H](C5)C(C)(C)OC6(C)C)[C@@]43C)[C@]23O[C@@H]3[C@@H]1O
- NADP(+) (MNXM5; chebi:58349), C21H25N7O17P3, charge -3, SMILES NC(=O)C1=CC=C[N+]([C@@H]2O[C@H](COP(=O)([O-])OP(=O)([O-])OC[C@H]3O[C@@H](N4C=NC5=C4N=CN=C5N)[C@H](OP(=O)([O-])[O-])[C@@H]3O)[C@@H](O)[C@H]2O)=C1
- H2O (WATER; mnx:WATER), H2O, charge 0, SMILES [H]O[H]
EC numbers: 1.14.13.-

The same reaction in each source database:
- KEGG R10367: 20,21-Diprenylterpendole I + 3 Oxygen + 3 NADPH + 3 H+ <=> Lolitriol + 3 NADP+ + 4 H2O
- ModelSEED rxn40186: 3 NADPH + 3 O2 + 3 H+ + 20,21-Diprenylterpendole I = 4 H2O + 3 NADP + Lolitriol
